# UDP-glucuronosyltransferase 2B11 (gene UGT2B11, UniProt O75310, HMDBP00491, locus 4q13.2); also called UDPGT 2B11

Organism: Homo sapiens
Type: enzyme
EC: 2.4.1.17
Location: Endoplasmic reticulum membrane; Microsome membrane; Single-pass membrane protein (Potential); Single-pass membrane protein (Potential)
General function: Involved in transferase activity, transferring hexosyl groups
Specific function: UDPGT is of major importance in the conjugation and subsequent elimination of potentially toxic xenobiotics and endogenous compounds.
Domains: UDPGT (PF00201)

## Reactions
Uridine diphosphate glucuronic acid + acceptor = Uridine 5'-diphosphate + acceptor beta-D-glucuronoside (experimental data)
Uridine diphosphate glucuronic acid + ROH = Uridine 5'-diphosphate + beta-D-Glucuronoside (experimental data; R01383)
reaction R02358 (experimental data)
reaction R02389 (experimental data)
reaction R02478 (experimental data)
reaction R02502 (experimental data)
all-trans-Retinoic acid + Uridine diphosphate glucuronic acid = Retinoyl b-glucuronide + Uridine 5'-diphosphate (experimental data; R02902)
reaction R03091 (experimental data)
Etiocholanolone + Uridine diphosphate glucuronic acid = Etiocholanolone glucuronide + Uridine 5'-diphosphate (experimental data; R04352)
2-Methoxyestrone + Uridine diphosphate glucuronic acid = 2-Methoxyestrone 3-glucuronide + Uridine 5'-diphosphate (experimental data; R04353)
2-Methoxyestradiol + Uridine diphosphate glucuronic acid = 2-Methoxy-estradiol-17b 3-glucuronide + Uridine 5'-diphosphate (experimental data; R04354)
reaction R04683 (experimental data)
reaction R07106 (experimental data)
reaction R08259 (experimental data)
reaction R08261 (experimental data)
reaction R08262 (experimental data)
reaction R08263 (experimental data)
reaction R08615 (experimental data)
reaction R09426 (experimental data)
reaction R09427 (experimental data)
Uridine diphosphate glucuronic acid + Acceptor = Uridine 5'-diphosphate + Acceptor beta-D-glucuronoside (experimental data; R09428)

## Associated metabolites
Androsterone glucuronide; Testosterone glucuronide; 5-alpha-Dihydrotestosterone glucuronide; 4-Hydroxyandrostenedione glucuronide; 3,17-Androstanediol glucuronide; Dehydroisoandrosterone 3-glucuronide; 6-Dehydrotestosterone glucuronide; 11-Oxo-androsterone glucuronide; 3-alpha-Androstanediol glucuronide; Retinyl beta-glucuronide (PMID 8600986); Dehydroepiandrosterone 3-glucuronide; Estradiol-17alpha 3-D-glucuronoside; 11-beta-Hydroxyandrosterone-3-glucuronide; 15-Hydroxynorandrostene-3,17-dione glucuronide; 17-Hydroxyandrostane-3-glucuronide; 3-alpha-hydroxy-5-alpha-androstane-17-one 3-D-glucuronide; Etiocholanolone; Etiocholanolone glucuronide; Androsterone; Estrone glucuronide; 2-Methoxyestrone; Estradiol; Estriol; Estriol-16-Glucuronide; 2-Methoxyestradiol; 2-Methoxy-estradiol-17b 3-glucuronide; Uridine diphosphate glucuronic acid; 17-beta-estradiol 3-sulfate-17-(beta-D-glucuronide); Bilirubin; Bilirubin diglucuronide; Estrone; Testosterone; Uridine 5'-diphosphate; 3-Methoxy-4-hydroxyphenylglycol glucuronide; Valproic acid glucuronide; Cotinine glucuronide; trans-3-Hydroxycotinine glucuronide; Nicotine glucuronide; all-trans-Retinoic acid; Isovalerylglucuronide; Lithocholate 3-O-glucuronide; Cholic acid glucuronide; Glycochenodeoxycholic acid 3-glucuronide; Deoxycholic acid 3-glucuronide; Testosterone sulfate; Retinoyl b-glucuronide; 2-Methoxyestrone 3-glucuronide; Codeine; 17-beta-Estradiol-3-glucuronide; 1-Salicylate glucuronide; 17-beta-Estradiol glucuronide; Pregnanediol 3-O-glucuronide; Indoxyl glucuronide; Cortolone-3-glucuronide; 17-alpha-Estradiol-3-glucuronide; Phenethylamine glucuronide; Benzoyl glucuronide (Benzoic acid); Thyroxine glucuronide; Tyramine glucuronide; Dopamine glucuronide; Cholesterol glucuronide; Palmitoyl glucuronide; Bilirubin glucuronide; Estriol-17-glucuronide; Ketoprofen glucuronide; Estriol-3-glucuronide; Epinephrine glucuronide; Dextrorphan O-glucuronide; 25-Hydroxyvitamin D2-25-glucuronide; Ibuprofen glucuronide; Vitamin D2 3-glucuronide; Aldosterone 18-glucuronide; Triiodothyronine glucuronide; Octanoylglucuronide; 2-Phenylethanol glucuronide; 3-alpha,20-alpha-Dihydroxy-5-beta-pregnane 3-glucuronide; Cholestane-3,7,12,25-tetrol-3-glucuronide; Estriol 3-sulfate 16-glucuronide; Tetrahydroaldosterone-3-glucuronide; 25-Hydroxyvitamin D2 25-(beta-glucuronide); (23S)-23,25-dihdroxy-24-oxovitamine D3 23-(beta-glucuronide); 6-Hydroxy-5-methoxyindole glucuronide; 5-Hydroxy-6-methoxyindole glucuronide; 11-Hydroxyprogesterone 11-glucuronide; 2,2,2-Trichloroethanol; Trichloroethanol glucuronide; SN-38; SN38 glucuronide; Codeine-6-glucuronide; Morphine; Morphine-3-glucuronide; Morphine-6-glucuronide; Water; D-Glucuronic acid; 4-(Methylnitrosamino)-1-(3-pyridyl)-1-butanol; 4-(Methylnitrosamino)-1-(3-pyridyl)-1-butanol glucuronide; NNAL-N-glucuronide

## Pathways
17-Beta Hydroxysteroid Dehydrogenase III Deficiency (SMP00356); Acute Intermittent Porphyria (SMP00344); Androgen and Estrogen Metabolism (SMP00068); Aromatase deficiency (SMP00565); Ascorbate and aldarate metabolism (map00053); Chemical carcinogenesis - DNA adducts (map05204); Congenital Erythropoietic Porphyria (CEP) or Gunther Disease (SMP00345); Drug metabolism - cytochrome P450 (map00982); Drug metabolism - other enzymes (map00983); Glycogen synthetase deficiency (SMP00552); Glycogenosis, Type III. Cori disease, Debrancher glycogenosis (SMP00553); Glycogenosis, Type IV. Amylopectinosis, Anderson disease (SMP00554); Glycogenosis, Type VI. Hers disease (SMP00555); Hereditary Coproporphyria (HCP) (SMP00342); Metabolism of xenobiotics by cytochrome P450 (map00980); Mucopolysaccharidosis VI. Sly syndrome (SMP00556); Pentose and glucuronate interconversions (map00040); Porphyria Variegata (PV) (SMP00346); Porphyrin and chlorophyll metabolism (map00860); Porphyrin Metabolism (SMP00024); Retinol metabolism (map00830); Starch and sucrose metabolism (map00500); Starch and Sucrose Metabolism (SMP00058); Steroid hormone biosynthesis (map00140); Sucrase-isomaltase deficiency (SMP00557)

## Gene Ontology
Biological process: xenobiotic metabolic process; estrogen metabolic process
Cellular component: endoplasmic reticulum membrane; integral to membrane
Function: catalytic activity; transferase activity, transferring hexosyl groups; transferase activity, transferring glycosyl groups; transferase activity
Molecular function: glucuronosyltransferase activity
Process: metabolic process

## References
PMID 15489334, PMID 9675083